Odorant Receptor Channel (Transporter Classification Database)

These proteins usually have about 250 -350 aas and 7 TMSs in a 2 + 2 + 2 + 1 TMS arrangement. They are found ubiquitously in bacteria, archaea and eukaryotes (Himmel et al., 2023).
1.A.69 - The Heteromeric Odorant Receptor Channel (HORC) Family
1.A.151 - The Ubiquitous Insect Chemoreceptor (UICR or 7TMIC) Family
1.A.152 - The Putative Ion Channel-Receptor (PICR) Family
1.A.153 - The Putative Chemoreceptor (PCR) Family
9.B.251 - The Uncharacterized Protein from Unculturable Bacteria-5 (UPUB5) Family